Left side:
- (-)-2'-epi-GR24 [(−)-2'-epi-GR24]: CHEBI:195258; formula C17H14O5, charge 0; SMILES CC1=C[C@H](O/C=C2/C(=O)O[C@H]3c4ccccc4C[C@@H]23)OC1=O
- H2O [water]: CHEBI:15377; formula H2O, charge 0; SMILES O
Right side:
- (-)-2'-epi-GR24 ABC-rings [(−)-2'-epi-GR24 ABC-rings]: CHEBI:195259; formula C12H10O3, charge 0; SMILES O=C1O[C@H]2c3ccccc3C[C@H]2/C1=C\O
- 5-hydroxy-3-methylfuran-2(5H)-one: CHEBI:195253; formula C5H6O3, charge 0; SMILES CC1=CC(O)OC1=O
Reaction SMILES (left to right): CC1=C[C@H](O/C=C2/C(=O)O[C@H]3C4=C(C=CC=C4)C[C@@H]23)OC1=O.[H]O[H]>>O=C1O[C@H]2C3=C(C=CC=C3)C[C@H]2/C1=C\O.CC1=CC(O)OC1=O
Status: approved, chemically balanced.

Enzymes curated in Swiss-Prot (1 proteins, 1 organisms):
- Arabidopsis thaliana (Mouse-ear cress): CXE15, Strigolactones hydrolase CXE15 (Q9FG13; physiological direction left-to-right; experimental; PMID:34764442)

Literature: PMID:34764442, PMID:39090154

These participants make up RHEA:76507: (-)-2'-epi-GR24 + H2O = (-)-2'-epi-GR24 ABC-rings + 5-hydroxy-3-methylfuran-2(5H)-one
